# Structural heart defects and renal anomalies syndrome
KEGG disease H02690
Category: Inherited metabolic disorder

Structural heart defects and renal anomalies syndrome (SHDRA) is a severe developmental disorder associated with congenital cardiac malformations and early childhood mortality. It has been reported that mutations in TMEM260 cause this disease. TMEM260 encodes a novel protein-specific O-mannosyltransferase that selectively glycosylates a common protein domain shared among cMET, RON, and plexin receptors.

Genes:
  TMEM260 (transmembrane protein 260)

Classification:
  Human diseases in ICD-11 classification > 05 Endocrine, nutritional or metabolic diseases > Metabolic disorders > Inborn errors of metabolism > 5C54  Inborn errors of glycosylation or other specified protein modification

Cross-references:
  ICD-11: 5C54.Y
  OMIM: 617478

References:
  Ta-Shma A et al. Mutations in TMEM260 Cause a Pediatric Neurodevelopmental, Cardiac, and Renal Syndrome. Am J Hum Genet 100:666-675 (2017) doi:10.1016/j.ajhg.2017.02.007
  Larsen ISB et al. The SHDRA syndrome-associated gene TMEM260 encodes a protein-specific O-mannosyltransferase. Proc Natl Acad Sci U S A 120:e2302584120 (2023) doi:10.1073/pnas.2302584120
